Organism: Bacillus subtilis 168
Source: SubtiWiki

Genes in order:
1. ywqB (BSU_36270): unknown
2. ywqA (BSU_36280): unknown

Operon: ywqB to ywqA operon
